isomotiol + reduced [NADPH--hemoprotein reductase] + O2 = 2alpha-hydroxyisomotiol + oxidized [NADPH--hemoprotein reductase] + H2O + H(+)
Rhea reaction RHEA:82727

Participants:
- isomotiol: CHEBI:232471; formula C30H50O, charge 0; SMILES CC(C)[C@H]1CC[C@@H]2[C@]1(C)CC[C@]1(C)C3=C(CC[C@@]21C)[C@@]1(C)CC[C@H](O)C(C)(C)[C@@H]1CC3
- reduced [NADPH--hemoprotein reductase]: GENERIC:11964; reactive part FMNH2 (CHEBI:57618)
- O2 [dioxygen]: CHEBI:15379; formula O2, charge 0; SMILES O=O
- 2alpha-hydroxyisomotiol [2α-hydroxyisomotiol]: CHEBI:232472; formula C30H50O2, charge 0; SMILES CC(C)[C@H]1CC[C@@H]2[C@]1(C)CC[C@]1(C)C3=C(CC[C@@]21C)[C@@]1(C)C[C@@H](O)[C@H](O)C(C)(C)[C@@H]1CC3
- oxidized [NADPH--hemoprotein reductase]: GENERIC:11965; reactive part FMN (CHEBI:58210)
- H2O [water]: CHEBI:15377; formula H2O, charge 0; SMILES O
- H(+) [hydron]: CHEBI:15378; formula H, charge 1; SMILES [H+]
Reaction SMILES (left to right): [H][C@@]12CC[C@H](C(C)C)[C@@]1(C)CC[C@]1(C)C3=C(CC[C@@]21C)[C@@]1(C)CC[C@H](O)C(C)(C)[C@]1([H])CC3.CC1=C(C)C=C2C(=C1)NC1=C(NC(=O)NC1=O)N2C[C@H](O)[C@H](O)[C@H](O)COP(=O)([O-])[O-].O=O>>[H][C@@]12CC[C@H](C(C)C)[C@@]1(C)CC[C@]1(C)C3=C(CC[C@@]21C)[C@@]1(C)C[C@@H](O)[C@H](O)C(C)(C)[C@]1([H])CC3.CC1=C(C)C=C2C(=C1)/N=C1/C(=O)[N-]C(=O)N=C1N2C[C@H](O)[C@H](O)[C@H](O)COP(=O)([O-])[O-].[H]O[H].[H+]
Status: approved, chemically balanced.

Enzymes curated in Swiss-Prot (1 proteins, 1 organisms):
- Humicola fuscoatra (Tomato root rot fungus): fsoD, Cytochrome P450 monooxygenase fsoD (P9WEH0; physiological direction left-to-right; experimental; PMID:38654452)

Literature: PMID:38654452
